Possible Homo sapiens genes, matched automatically to the figure's text: ABI2, ABI1, ABI3

Caption: Feed-forward regulation of ABA signaling mediated VP1 and ABI3. A, Feed-forward regulation of ABA signaling mediated by VP1 is mediated by the pathway proposed by Finkelstein and colleagues (; ). In addition, ABA induces two negative regulators of ABA signaling, ABI1 and ABI2, enabling feedback regulation of ABA signaling (; ; ). These signaling pathways are shown with dotted lines. VP1 inhibits ABA induction of the negative regulators, potentiating further enhancement of ABA sensitivity (shown with bold line). B, Northern analysis of ABI1, ABI2, and ABI5 gene expression in maturing siliques of wild type (Col) and abi3-6. Total RNA samples were isolated from the late stage of developing siliques. Fifteen micrograms of the total RNA was hybridized with the indicated probes.
Paper: Viviparous1 Alters Global Gene Expression Patterns through Regulation of  Abscisic Acid  Signaling. Masaharu Suzuki, et al. Plant Physiol. 2003 Jul;132(3):1664-1677. PMC167103, F4
Pathway figure: Feed-forward regulation of ABA signaling mediated VP1 and ABI3
